Conceptual framework of 5-ALA induced PpIX fluorescence guidance in urologic oncology
5-Aminolevulinic Acid-Based Fluorescence Guidance in Urologic Oncology: Current Status, Pitfalls, and Future Directions. Takashi Matsuoka, et al. Life (Basel). 2026 Apr;16(4). PMC13117988, F1

Conceptual framework of 5-ALA induced PpIX fluorescence guidance in urologic oncology. (a) After administration, 5-ALA enters cells and is metabolized through the heme biosynthesis pathway to generate PpIX, which can be converted to heme by FECH in an iron-dependent manner. PpIX emits red fluorescence under blue-violet excitation, enabling PDD. PpIX accumulation and tumor-to-normal contrast are influenced by multiple biological factors, including heme pathway activity, iron availability, and porphyrin transporters (for example, ABCG2-mediated efflux), as well as optical factors such as tissue attenuation and background autofluorescence. In the schematic, blue arrows indicate excitation light, red arrows indicate emitted fluorescence, and the red cross denotes inhibition of PpIX-to-heme conversion. (b) Typical site-dependent contrast patterns in urologic oncology. In bladder cancer, fluorescence contrast is often favorable for detecting carcinoma in situ and small or multifocal lesions, whereas specificity may decline in inflammatory or post-treatment settings. In renal tumors, fluorescence can be low or heterogeneous and may overlap with surrounding renal parenchyma, limiting margin visualization in some cases. Abbreviations: 5-ALA, 5-aminolevulinic acid; PpIX, protoporphyrin IX; PDD, photodynamic diagnosis; FECH, ferrochelatase; ABCG2, ATP-binding cassette subfamily G member 2. Created in BioRender. Matsuoka, T. (2026) https://BioRender.com/f9cmhoe
